EC 1.5.99.B2: proline dehydrogenase (acceptor) (BRENDA) (part 2 of 3)

Satomura, T.; Zhang, X.D.; Hara, Y.; Doi, K.; Sakuraba, H.; Ohshima, T. Characterization of a novel dye-linked L-proline dehydrogenase from an aerobic hyperthermophilic archaeon, Pyrobaculum calidifontis (2011), Appl. Microbiol. Biotechnol., 89, 1075-1082.
Organisms: Pyrobaculum calidifontis, Pyrobaculum calidifontis JCM 11548
Substrates and products: L-hydroxyproline + 2,6-dichlorophenolindophenol + H2O -> ? + reduced 2,6-dichlorophenolindophenol (72% activity compared to L-proline) [Pyrobaculum calidifontis, Pyrobaculum calidifontis JCM 11548]; L-proline + 2,6-dichlorophenolindophenol + H2O -> DELTA1-pyrroline-5-carboxylate + reduced 2,6-dichlorophenolindophenol (L-proline is the most preferred substrate and 2,6-dichlorophenolindophenol is the most preferred electron acceptor) [Pyrobaculum calidifontis, Pyrobaculum calidifontis JCM 11548]; L-proline + 4-iodonitrotetrazolium violet + H2O -> DELTA1-pyrroline-5-carboxylate + reduced 4-iodonitrotetrazolium violet (9% activity compared to 2,6-dichlorophenolindophenol) [Pyrobaculum calidifontis, Pyrobaculum calidifontis JCM 11548]; L-proline + ferricyanide -> DELTA1-pyrroline-5-carboxylate + ferrocyanide (93% activity compared to 2,6-dichlorophenolindophenol) [Pyrobaculum calidifontis, Pyrobaculum calidifontis JCM 11548]; sarcosine, D-proline, L-ornithine, L-glutamate, L-arginine, L-serine, L-leucine, L-valine, and L-alanine are inert as substrates. NAD+, NADP+, and bovine heart cytochrome c are inert as electron acceptors [Pyrobaculum calidifontis, Pyrobaculum calidifontis JCM 11548]
Cofactors: FAD [Pyrobaculum calidifontis]
KM: 0.026 mM for 2,6-dichlorophenolindophenol (with L-proline as cosubstrate, in 200 mM Tris-HCl buffer (pH 8.0), at 50°C) [Pyrobaculum calidifontis]; 0.035 mM for 2,6-dichlorophenolindophenol (with L-hydroxyproline as cosubstrate, in 200 mM Tris-HCl buffer (pH 8.0), at 50°C) [Pyrobaculum calidifontis]; 1.67 mM for L-proline (in 200 mM Tris-HCl buffer (pH 8.0), at 50°C) [Pyrobaculum calidifontis]; 6.05 mM for L-hydroxyproline (in 200 mM Tris-HCl buffer (pH 8.0), at 50°C) [Pyrobaculum calidifontis]
Specific activity: 0.026 µmol/min/mg (crude extract, pH 8.0, at 50°C) [Pyrobaculum calidifontis]; 4.25 µmol/min/mg (after 163fold purification, pH 8.0, at 50°C) [Pyrobaculum calidifontis]
Subunits: homodimer (2 * 46000, SDS-PAGE) [Pyrobaculum calidifontis]; homodimer (2 * 46259, calculated from amino acid sequence) [Pyrobaculum calidifontis]
Molecular weight: 46000 Da (2 * 46000, SDS-PAGE) [Pyrobaculum calidifontis]; 46259 Da (2 * 46259, calculated from amino acid sequence) [Pyrobaculum calidifontis]; 108000 Da (gel filtration) [Pyrobaculum calidifontis]
pH optimum: 7 [Pyrobaculum calidifontis]
pH range: 6-9 (half of the activity is retained at pH 6.0 and 9.0) [Pyrobaculum calidifontis]
Temperature optimum: 80 °C (the optimum temperature for enzyme activity is above 80°C) [Pyrobaculum calidifontis]
pH stability: 4.5-9 (the enzyme retains more than 90% of its activity after incubation at pH values 4.5-9.0 for 30 min at 50°C) [Pyrobaculum calidifontis]
Thermal stability: 100-105 °C (the enzyme retains more than 90% of its activity after incubation at 100°C for 120 min (pH 7.5). The half-life at 105°C is about 90 min) [Pyrobaculum calidifontis]
Cloning: expressed in Escherichia coli BL21(DE3) Codon Plus RIL cells [Pyrobaculum calidifontis]
Purification: DEAE Toyopearl 650M column chromatography and Superdex 200 gel filtration [Pyrobaculum calidifontis]
Names used: L-proDH [Pyrobaculum calidifontis]; L-proline dehydrogenase [Pyrobaculum calidifontis]

Kawakami, R.; Noguchi, C.; Higashi, M.; Sakuraba, H.; Ohshima, T. Comparative analysis of the catalytic components in the archaeal dye-linked L-proline dehydrogenase complexes (2013), Appl. Microbiol. Biotechnol., 97, 3419-3427.
Organisms: Pyrococcus furiosus, Pyrococcus horikoshii, Pyrococcus horikoshii OT-3, Thermococcus kodakarensis, Thermococcus kodakarensis KOD1 JCM 12380, Thermococcus profundus, Thermococcus profundus DSM 9503
Protein: A3L09_06110 (Q76M73) [Thermococcus profundus, Thermococcus profundus DSM 9503]
Substrates and products: L-proline + 2,6-dichlorophenolindophenol + H2O -> DELTA1-pyrroline-5-carboxylate + reduced 2,6-dichlorophenolindophenol (the alphabetagammadelta-type beta subunit of L-proline dehydrogenase prefers 2, 6-dichloroindophenol as electron acceptor) [Pyrococcus furiosus, Pyrococcus horikoshii, Thermococcus kodakarensis, Thermococcus profundus, Thermococcus profundus DSM 9503, Pyrococcus horikoshii OT-3, Thermococcus kodakarensis KOD1 JCM 12380]; L-proline + 4-iodonitrotetrazolium violet + H2O -> DELTA1-pyrroline-5-carboxylate + reduced 4-iodonitrotetrazolium violet [Pyrococcus furiosus, Pyrococcus horikoshii, Thermococcus kodakarensis, Thermococcus profundus, Thermococcus profundus DSM 9503, Pyrococcus horikoshii OT-3, Thermococcus kodakarensis KOD1 JCM 12380]; L-proline + ferricyanide -> DELTA1-pyrroline-5-carboxylate + ferrocyanide (the alpha4beta4-type beta subunit of L-proline dehydrogenase utilizes ferricyanide as the most preferable electron acceptor) [Pyrococcus furiosus, Pyrococcus horikoshii, Thermococcus kodakarensis, Thermococcus profundus, Thermococcus profundus DSM 9503, Pyrococcus horikoshii OT-3, Thermococcus kodakarensis KOD1 JCM 12380]; D-proline, L-hydroxyproline, pyrrolidone-5-carboxylate, sarcosine, and glycine are inert as substrates [Pyrococcus furiosus, Pyrococcus horikoshii, Thermococcus kodakarensis, Thermococcus profundus, Thermococcus profundus DSM 9503, Pyrococcus horikoshii OT-3, Thermococcus kodakarensis KOD1 JCM 12380]
Cofactors: FAD (holoprotein contains one FAD per molecule) [Pyrococcus furiosus, Pyrococcus horikoshii, Thermococcus kodakarensis, Thermococcus profundus]
Inhibitors (-): L-pyroglutamate [Pyrococcus furiosus, Pyrococcus horikoshii, Thermococcus kodakarensis, Thermococcus profundus]
Ki: 24 mM for L-pyroglutamate (PH1751 (alphabetagammadelta-type beta subunit of L-proline dehydrogenase) in 200 mM Tris-HCl (pH 8.0), at 50°C) [Pyrococcus horikoshii]; 49.4 mM for L-pyroglutamate (TK0117 (alpha4beta4-type beta subunit of L-proline dehydrogenase) in 200 mM Tris-HCl (pH 8.0), at 50°C) [Thermococcus kodakarensis]; 55.5 mM for L-pyroglutamate (PF1364 (alpha4beta4-type beta subunit of L-proline dehydrogenase) in 200 mM Tris-HCl (pH 8.0), at 50°C) [Pyrococcus horikoshii]; 56.1 mM for L-pyroglutamate (TPpdhB (alphabetagammadelta-type beta subunit of L-proline dehydrogenase) in 200 mM Tris-HCl (pH 8.0), at 50°C) [Thermococcus profundus]; 68.3 mM for L-pyroglutamate (PF1246 (alpha4beta4-type beta subunit of L-proline dehydrogenase) in 200 mM Tris-HCl (pH 8.0), at 50°C) [Pyrococcus furiosus]; 122 mM for L-pyroglutamate (TPpdhB2 (alpha4beta4-type beta subunit of L-proline dehydrogenase) in 200 mM Tris-HCl (pH 8.0), at 50°C) [Thermococcus profundus]; 129 mM for L-pyroglutamate (PF1798 (alphabetagammadelta-type beta subunit of L-proline dehydrogenase) in 200 mM Tris-HCl (pH 8.0), at 50°C) [Pyrococcus furiosus]; 167 mM for L-pyroglutamate (TK0122 (alphabetagammadelta-type beta subunit of L-proline dehydrogenase) in 200 mM Tris-HCl (pH 8.0), at 50°C) [Thermococcus kodakarensis]
KM: 0.174 mM for L-proline (PF1798 (alphabetagammadelta-type beta subunit of L-proline dehydrogenase) in 200 mM Tris-HCl (pH 8.0), at 50°C) [Pyrococcus furiosus]; 0.334 mM for L-proline (PH1751 (alphabetagammadelta-type beta subunit of L-proline dehydrogenase) in 200 mM Tris-HCl (pH 8.0), at 50°C) [Pyrococcus horikoshii]; 0.689 mM for L-proline (PF1246 (alpha4beta4-type beta subunit of L-proline dehydrogenase) in 200 mM Tris-HCl (pH 8.0), at 50°C) [Pyrococcus furiosus]; 1.46 mM for L-proline (TK0117 (alpha4beta4-type beta subunit of L-proline dehydrogenase) in 200 mM Tris-HCl (pH 8.0), at 50°C) [Thermococcus kodakarensis]; 2.38 mM for L-proline (TK0122 (alphabetagammadelta-type beta subunit of L-proline dehydrogenase) in 200 mM Tris-HCl (pH 8.0), at 50°C) [Thermococcus kodakarensis]; 2.46 mM for L-proline (TPpdhB (alphabetagammadelta-type beta subunit of L-proline dehydrogenase) in 200 mM Tris-HCl (pH 8.0), at 50°C) [Thermococcus profundus]; 2.5-5 mM for L-proline (PF1364 (alpha4beta4-type beta subunit of L-proline dehydrogenase) in 200 mM Tris-HCl (pH 8.0), at 50°C) [Pyrococcus horikoshii]; 3.5 mM for L-proline (TPpdhB2 (alpha4beta4-type beta subunit of L-proline dehydrogenase) in 200 mM Tris-HCl (pH 8.0), at 50°C) [Thermococcus profundus]
kcat: 1.96 s-1 for L-proline (PH1751 (alphabetagammadelta-type beta subunit of L-proline dehydrogenase) in 200 mM Tris-HCl (pH 8.0), at 50°C) [Pyrococcus horikoshii]; 3.49 s-1 for L-proline (PF1798 (alphabetagammadelta-type beta subunit of L-proline dehydrogenase) in 200 mM Tris-HCl (pH 8.0), at 50°C) [Pyrococcus furiosus]; 3.91 s-1 for L-proline (PF1246 (alpha4beta4-type beta subunit of L-proline dehydrogenase) in 200 mM Tris-HCl (pH 8.0), at 50°C) [Pyrococcus furiosus]; 6.22 s-1 for L-proline (TPpdhB2 (alpha4beta4-type beta subunit of L-proline dehydrogenase) in 200 mM Tris-HCl (pH 8.0), at 50°C) [Thermococcus profundus]; 11 s-1 for L-proline (PF1364 (alpha4beta4-type beta subunit of L-proline dehydrogenase) in 200 mM Tris-HCl (pH 8.0), at 50°C) [Pyrococcus horikoshii]; 11.6 s-1 for L-proline (TK0117 (alpha4beta4-type beta subunit of L-proline dehydrogenase) in 200 mM Tris-HCl (pH 8.0), at 50°C) [Thermococcus kodakarensis]; 27.6 s-1 for L-proline (TK0122 (alphabetagammadelta-type beta subunit of L-proline dehydrogenase) in 200 mM Tris-HCl (pH 8.0), at 50°C) [Thermococcus kodakarensis]; 27.9 s-1 for L-proline (TPpdhB (alphabetagammadelta-type beta subunit of L-proline dehydrogenase) in 200 mM Tris-HCl (pH 8.0), at 50°C) [Thermococcus profundus]
Subunits: x * 44000-45000, SDS-PAGE [Pyrococcus furiosus, Pyrococcus horikoshii, Thermococcus kodakarensis, Thermococcus profundus]
Temperature optimum: 65 °C (alphabetagammadelta-type beta subunit of L-proline dehydrogenase) [Pyrococcus furiosus, Pyrococcus horikoshii, Thermococcus kodakarensis, Thermococcus profundus]; 80 °C (alpha4beta4-type beta subunit of L-proline dehydrogenase) [Pyrococcus furiosus, Pyrococcus horikoshii, Thermococcus kodakarensis, Thermococcus profundus]
Thermal stability: 70 °C (the alpha4beta4-type beta subunit of L-proline dehydrogenase retains more than 80% of activity after heating at 70°C for 20 min, while the alphabetagammadelta-type beta subunit of L-proline dehydrogenase nearly loses all of its activity under the same conditions) [Pyrococcus horikoshii]; 70 °C (the alpha4beta4-type beta subunit of L-proline dehydrogenase retains more than 80% of activity after heating at 70°C for 20 min, while the alphabetagammadelta-type beta subunit of L-proline dehydrogenase retains 100% activity under the same conditions) [Pyrococcus furiosus]; 70 °C (the alpha4beta4-type beta subunit of L-proline dehydrogenase retains more than 80% of activity after heating at 70°C for 20 min, while the alphabetagammadelta-type beta subunit of L-proline dehydrogenase shows 68% activity under the same conditions) [Thermococcus profundus]; 70 °C (the alpha4beta4-type beta subunit of L-proline dehydrogenase retains more than 80% of activity after heating at 70°C for 20 min, while the alphabetagammadelta-type beta subunit of L-proline dehydrogenase shows 76% activity under the same conditions) [Thermococcus kodakarensis]
Cloning: expressed in Escherichia coli BL21-CodonPlus(DE3)-RIPL and BL21-Gold(DE3)pLysS cells [Pyrococcus furiosus, Pyrococcus horikoshii, Thermococcus kodakarensis, Thermococcus profundus]
Purification: Ni-chelating column chromatography [Pyrococcus furiosus, Pyrococcus horikoshii, Thermococcus kodakarensis, Thermococcus profundus]
Names used: L-proline dehydrogenase [Pyrococcus furiosus, Pyrococcus horikoshii, Thermococcus kodakarensis, Thermococcus profundus]; PDH [Pyrococcus furiosus, Pyrococcus horikoshii, Thermococcus kodakarensis, Thermococcus profundus]; PF1246 (alpha4beta4-type beta subunit of L-proline dehydrogenase) [Pyrococcus furiosus]; PF1798 (alphabetagammadelta-type beta subunit of L-proline dehydrogenase) [Pyrococcus furiosus]; PH1364 (alpha4beta4-type beta subunit of L-proline dehydrogenase) [Pyrococcus horikoshii]; PH1751 (alphabetagammadelta-type beta subunit of L-proline dehydrogenase) [Pyrococcus horikoshii]; PRODH [Pyrococcus furiosus, Pyrococcus horikoshii, Thermococcus kodakarensis, Thermococcus profundus]; TK0117 (alpha4beta4-type beta subunit of L-proline dehydrogenase) [Thermococcus kodakarensis]; TK0122 (alphabetagammadelta-type beta subunit of L-proline dehydrogenase) [Thermococcus kodakarensis]; TPpdhB (alphabetagammadelta-type beta subunit of L-proline dehydrogenase) [Thermococcus profundus]; TPpdhB2 (alpha4beta4-type beta subunit of L-proline dehydrogenase) [Thermococcus profundus]

Luo, M.; Arentson, B.W.; Srivastava, D.; Becker, D.F.; Tanner, J.J. Crystal structures and kinetics of monofunctional proline dehydrogenase provide insight into substrate recognition and conformational changes associated with flavin reduction and product release (2012), Biochemistry, 51, 10099-10108.
Organisms: Deinococcus radiodurans
Protein: DR_0814 (Q9RW55)
Substrates and products: L-proline + coenzyme Q1 + H2O -> DELTA1-pyrroline-5-carboxylate + reduced coenzyme Q1
Cofactors: FAD (dependent on)
KM: 0.028 mM for coenzyme Q1 (mutant enzyme G63A, at 23°C, in 50 mM potassium phosphate and 25 mM NaCl (pH 7.5)); 0.032 mM for coenzyme Q1 (mutant enzyme E64A, at 23°C, in 50 mM potassium phosphate and 25 mM NaCl (pH 7.5)); 0.155 mM for coenzyme Q1 (wild type enzyme, at 23°C, in 50 mM potassium phosphate and 25 mM NaCl (pH 7.5)); 50 mM for L-proline (mutant enzyme E64A, at 23°C, in 50 mM potassium phosphate and 25 mM NaCl (pH 7.5)); 290 mM for L-proline (wild type enzyme, at 23°C, in 50 mM potassium phosphate and 25 mM NaCl (pH 7.5)); 384 mM for L-proline (mutant enzyme G63A, at 23°C, in 50 mM potassium phosphate and 25 mM NaCl (pH 7.5))
kcat: 0.043 s-1 for coenzyme Q1 (mutant enzyme G63A, at 23°C, in 50 mM potassium phosphate and 25 mM NaCl (pH 7.5)); 0.046 s-1 for coenzyme Q1 (mutant enzyme E64A, at 23°C, in 50 mM potassium phosphate and 25 mM NaCl (pH 7.5)); 0.055 s-1 for L-proline (mutant enzyme E64A, at 23°C, in 50 mM potassium phosphate and 25 mM NaCl (pH 7.5)); 0.08 s-1 for L-proline (mutant enzyme G63A, at 23°C, in 50 mM potassium phosphate and 25 mM NaCl (pH 7.5)); 8.7 s-1 for L-proline (wild type enzyme, at 23°C, in 50 mM potassium phosphate and 25 mM NaCl (pH 7.5)); 14 s-1 for coenzyme Q1 (wild type enzyme, at 23°C, in 50 mM potassium phosphate and 25 mM NaCl (pH 7.5))
Variants: E64A (the mutation decreases the catalytic efficiency 27fold); G63A (the mutation decreases the catalytic efficiency 140fold)
Crystal structure: enzyme in the oxidized state complexed with the proline analogue L-tetrahydrofuroic acid and in the reduced state with the proline site vacant, sitting drop vapor diffusion method, using 0.2 M MgCl2, 25% (w/v) PEG 3350, and 0.1 mM Bis-Tris (pH 5.8), at 22°C
Cloning: expressed in Escherichia coli BL21(DE3)pLysS cells
Purification: HisTrap column chromatography and Hitrap Q column chromatography
Names used: PRODH

Omidinia, E.; Mahdizadehdehosta, R.; Mohammadi, H. Expression, purification and characterization of the proline dehydrogenase domain of PutA from Pseudomonas putida POS-F84 (2013), Indian J. Microbiol., 53, 297-302.
Organisms: Pseudomonas putida, Pseudomonas putida POS-F84
Substrates and products: L-alanine + 2-(4-iodophenyl)-3-(4-nitrophenyl)-5-phenyltetrazolium + H2O -> ? (weak activity) [Pseudomonas putida, Pseudomonas putida POS-F84]; L-proline + 2-(4-iodophenyl)-3-(4-nitrophenyl)-5-phenyltetrazolium + H2O -> DELTA1-pyrroline-5-carboxylate + reduced 2-(4-iodophenyl)-3-(4-nitrophenyl)-5-phenyltetrazolium [Pseudomonas putida, Pseudomonas putida POS-F84]; L-threonine + 2-(4-iodophenyl)-3-(4-nitrophenyl)-5-phenyltetrazolium + H2O -> ? (weak activity) [Pseudomonas putida, Pseudomonas putida POS-F84]; D-proline, L-hydroxyproline, L-arginine, L-aspartate, and glycine are inert as substrates [Pseudomonas putida, Pseudomonas putida POS-F84]
Cofactors: FAD (required) [Pseudomonas putida]; NAD+ and NADP+ are inert [Pseudomonas putida]
KM: 31 mM for L-proline (in 100 mM TrisHCl, 10 mM MgCl2, 10% (v/v) glycerol, pH 8.5, at 25°C) [Pseudomonas putida]
Subunits: monomer (1 * 40000, SDS-PAGE) [Pseudomonas putida]
Molecular weight: 40000 Da (gel filtration) [Pseudomonas putida]
pH optimum: 8.5 [Pseudomonas putida]
pH range: 7-9 [Pseudomonas putida]
Temperature optimum: 30 °C [Pseudomonas putida]
Thermal stability: 30-70 °C (the enzyme loses a considerable amount of its original activity at above 30°C and is nearly inactivated at 70°C) [Pseudomonas putida]
Cloning: expressed in Escherichia coli BL-21 (DE3) plysS cells [Pseudomonas putida]
Purification: Ni2+ NTA affinity column chromatography [Pseudomonas putida]
Names used: L-proline:FAD oxidoreductase [Pseudomonas putida]; PRODH [Pseudomonas putida]; PutA (shows proline dehydrogenase activity) [Pseudomonas putida]

Sakuraba, H.; Satomura, T.; Kawakami, R.; Kim, K.; Hara, Y.; Yoneda, K.; Ohshima, T. Crystal structure of novel dye-linked L-proline dehydrogenase from hyperthermophilic archaeon Aeropyrum pernix (2012), J. Biol. Chem., 287, 20070-20080.
Organisms: Aeropyrum pernix
Substrates and products: L-proline + 2,6-dichlorophenolindophenol + H2O -> DELTA1-pyrroline-5-carboxylate + reduced 2,6-dichlorophenolindophenol
Cofactors: FAD
KM: 0.28 mM for L-proline (wild type enzyme, at pH 8.0 and 50°C); 230 mM for L-proline (DELTAL428 mutant enzyme, at pH 8.0 and 50°C)
Subunits: homodimer (2 * 18000)
Molecular weight: 18000 Da (2 * 18000); 36000 Da
Crystal structure: enzyme bound with L-proline, sitting drop vapor diffusion method, using 0.2 M ammonium acetate, 0.1 M trisodium citrate dihydrate (pH 5.6), and 30% (w/v) polyethylene glycol 4000
Cloning: expressed in Escherichia coli BL21 (DE3) Codon Plus RILP cells
Purification: Ni2+-charged chelating Sepharose column chromatography and Sephacryl S-300 gel filtration
Names used: L-proline dehydrogenase; LPDH

Mohammadi, H.S.; Omidinia, E. Process integration for the recovery and purification of recombinant Pseudomonas fluorescens proline dehydrogenase using aqueous two-phase systems (2013), J. Chromatogr. B, 929, 11-17.
Organisms: Pseudomonas fluorescens
Substrates and products: L-proline + 2-(4-iodophenyl)-3-(4-nitrophenyl)-5-phenyltetrazolium + H2O -> DELTA1-pyrroline-5-carboxylate + reduced 2-(4-iodophenyl)-3-(4-nitrophenyl)-5-phenyltetrazolium
Cofactors: FAD
Subunits: x * 40000, SDS-PAGE
Molecular weight: 40000 Da (x * 40000, SDS-PAGE)
pI: 7 (isoelectric focusing)
Cloning: expressed in Escherichia coli BL21 (DE3) pLysS cells
Names used: PRODH

Cecchini, N.M.; Monteoliva, M.I.; Alvarez, M.E. Proline dehydrogenase contributes to pathogen defense in Arabidopsis (2011), Plant Physiol., 155, 1947-1959.
Organisms: Arabidopsis thaliana
Cofactors: FAD
Names used: PRODH; ProDH1 isoform; ProDH2 isoform

Tallarita, E.; Pollegioni, L.; Servi, S.; Molla, G. Expression in Escherichia coli of the catalytic domain of human proline oxidase (2012), Protein Expr. Purif., 82, 345-351.
Organisms: Homo sapiens
Substrates and products: L-proline + 2,6-dichlorophenolindophenol + H2O -> DELTA1-pyrroline-5-carboxylate + reduced 2,6-dichlorophenolindophenol
Cofactors: FAD
Inhibitors (-): Lactate (the activity is fully inhibited at 5 mM lactate); no inhibition is observed up to 50 mM L-pipecolate
KM: 0.47 mM for L-proline (in 10 mM MOPS, pH 7.5, at 25°C)
Localisation: mitochondrial membrane (inner mitochondrial membrane)
Subunits: homodimer (2 * 46000, SDS-PAGE); homodimer (2 * 46276, calculated from amino acid sequence)
Molecular weight: 46000 Da (2 * 46000, SDS-PAGE); 46276 Da (2 * 46276, calculated from amino acid sequence); 94900 Da (gel filtration)
Cloning: expressed in Escherichia coli BL21(DE3)pLysS cells
Names used: proline oxidase

Satomura, T.; Hara, Y.; Suye, S.; Sakuraba, H.; Ohshima, T. Gene expression and characterization of a third type of dye-linked L-proline dehydrogenase from the aerobic hyperthermophilic archaeon, Aeropyrum pernix (2012), Biosci. Biotechnol. Biochem., 76, 589-593.
Organisms: Aeropyrum pernix
Substrates and products: L-hydroxyproline + oxidized 2,6-dichlorophenolindophenol + H2O reaction rate is 39% of that with L-proline; products: (not stated); L-proline + oxidized 2,6-dichlorophenolindophenol + H2O the enzyme does not utilize ferricyanide or 3-[4,5-dimethylthiazol-2-yl]-2,5-diphenyl-tetrazolium bromide as the electron acceptor, activity with phenazine methosulfate-p-iodonitrotetrazolium violet is 10% of that with 2,6-dichlorophenolindophenol; products: (S)-1-pyrroline-5-carboxylate + reduced 2,6-dichlorophenolindophenol; no activity with: D-proline, glycine, L-glutamate, L-aspartate, L-arginine, L-lysine, L-serine, L-leucine, L-alanine, L-threonine, L-methionine,L-tryptophan, L-tyrosine; products: (not stated)
Cofactors: FAD
Metals and ions: HgCl2 1 mM, 68% loss of activity; MgCl2 1 mM, 50% loss of activity; no significant effect on activity with 1 mM SrCl2, CaCl2, CoCl2, MgCl2, CuCl2, ZnCl2
Subunits: homodimer 2 * 47000, SDS-PAGE
Molecular weight: 47000 2 * 47000, SDS-PAGE; 88000 gel filtration
Temperature optimum: 50 assay at; 75 above
pH stability: 6 12 50°C, 30 min, stable
Cloning: expressed in Escherichia coli
Names used: dye-linked L-proline dehydrogenase; LPDH
KM (mM): 0.14 oxidized 2,6-dichlorophenolindophenol pH 6.5, 50°C; 0.28 L-proline pH 6.5, 50°C
Specific activity (µmol/min/mg): 3.57 pH 6.5, 50°C
Temperature Stability [°C]: 80 10 min, stable; 100 10 min, 48% loss of activity
pH Optimum: 6.5

Serrano, H.; Blanchard, J.S. Kinetic and isotopic characterization of L-proline dehydrogenase from Mycobacterium tuberculosis (2013), Biochemistry, 52, 5009-5015 .
Organisms: Mycobacterium tuberculosis, Mycobacterium tuberculosis H37Rv
Protein: Rv1188 (O50444) [Mycobacterium tuberculosis, Mycobacterium tuberculosis H37Rv]
Reaction and mechanism: L-proline + acceptor = (S)-1-pyrroline-5-carboxylate + reduced acceptor (ping-pong mechanism, the transfer of hydride from L-proline to FAD is rate-limiting for the reductive half-reaction, but the overall reaction is limited by reduced flavin reoxidation in the second half-reaction. Solvent and multiple kinetic isotope effects suggest that L-proline oxidation occurs in a stepwise rather than concerted mechanism) [Mycobacterium tuberculosis]
Natural substrates and products: L-proline + acceptor -> (S)-1-pyrroline-5-carboxylate + reduced acceptor [Mycobacterium tuberculosis, Mycobacterium tuberculosis H37Rv]
Substrates and products: L-proline + 2,6-dichlorophenolindophenol -> (S)-1-pyrroline-5-carboxylate + reduced 2,6-dichlorophenolindophenol (artificial electron acceptor) [Mycobacterium tuberculosis, Mycobacterium tuberculosis H37Rv]
Cofactors: FAD [Mycobacterium tuberculosis]
KM: Michaelis-Menten kinetics, steady-state kinetics and pre-steady-state kinetics of wild-type and mutant enzymes, stopped-flow kinetic isotope effects, bisubstrate kinetic analysis, overview [Mycobacterium tuberculosis]; 3.4 mM for 2,6-dichlorophenolindophenol (pH 7.1, 25°C, recombinant wild-type enzyme) [Mycobacterium tuberculosis]; 5.7 mM for L-proline (pH 7.1, 25°C, recombinant wild-type enzyme) [Mycobacterium tuberculosis]; 860 mM for L-proline (pH 7.1, 25°C, recombinant mutant Y203F) [Mycobacterium tuberculosis]
kcat: 33.5 s-1 for L-proline (pH 7.1, 25°C, recombinant wild-type enzyme) [Mycobacterium tuberculosis]; 100.6 s-1 for L-proline (pH 7.1, 25°C, recombinant mutant Y203F) [Mycobacterium tuberculosis]
kcat/KM: 0.12 mM-1 s-1 for L-proline (pH 7.1, 25°C, recombinant mutant Y203F) [Mycobacterium tuberculosis]; 5.88 mM-1 s-1 for L-proline (pH 7.1, 25°C, recombinant wild-type enzyme) [Mycobacterium tuberculosis]
Function: metabolism (proline dehydrogenase (ProDH) is a ubiquitous flavoenzyme involved in the biosynthesis of L-glutamate) [Mycobacterium tuberculosis]; residue Y203 serves to bind and orient L-proline in the active site, residue K110 is the active site base observed in the pH profile [Mycobacterium tuberculosis]; physiological function (the monofunctional proline dehydrogenase (ProDH) performs the flavin-dependent oxidation of L-proline to DELTA1-pyrroline-5-carboxylate in the proline catabolic pathway) [Mycobacterium tuberculosis]
Variants: K110A (site-directed mutagenesis, inactive mutant) [Mycobacterium tuberculosis]; Y203F (site-directed mutagenesis, the mutant shows reduced activity compared to the wild-type enzyme) [Mycobacterium tuberculosis]
pH optimum: 7.1-7.4 (assay at) [Mycobacterium tuberculosis]
Temperature optimum: 25 °C (assay at) [Mycobacterium tuberculosis]
Cloning: recombinant overexpression of C-terminally His6-tagged wild-type and mutant enzymes in Mycobacterium smegmatis mc24517 cells using vector pYUB1062 [Mycobacterium tuberculosis]
Purification: recombinant C-terminally His6-tagged wild-type and mutant enzymes from Mycobacterium smegmatis mc24517 cells by nickel affinity chromatography [Mycobacterium tuberculosis]
Names used: PRODH [Mycobacterium tuberculosis]; proline dehydrogenase [Mycobacterium tuberculosis]; prub [Mycobacterium tuberculosis]

Monteoliva, M.I.; Rizzi, Y.S.; Cecchini, N.M.; Hajirezaei, M.R.; Alvarez, M.E. Context of action of proline dehydrogenase (ProDH) in the hypersensitive response of Arabidopsis (2014), BMC Plant Biol., 14, 21 .
Organisms: Arabidopsis thaliana
Natural substrates and products: L-proline + acceptor -> (S)-1-pyrroline-5-carboxylate + reduced acceptor
Cofactors: FAD (ProDH is a flavoenzyme, that can eventually transfer electrons to O2)
Function: physiological function (proline (Pro) dehydrogenase (ProDH) catalyzes the rate limiting step in the oxidation pathway, transferring two electrons from Pro to the noncovalently bound FAD cofactor to subsequently deliver these electrons to a final acceptor. The plant enzyme sustains oxidative phosphorylation and ATP generation using endogenous electron acceptors. ProDH potentiates the oxidative burst and cell death of the plant hypersensitive response. ProDH converts Pro into DELTA1 pyrroline-5-carboxylate (P5C) and can act together with P5C dehydrogenase (P5CDH) to produce Glu, or with P5C reductase (P5CR) to regenerate Pro and thus stimulate the Pro/P5C cycle. ProDH activation has different effects on hypersensitive response. Before the oxidative burst it leads to Pro consumption involving the action of P5CDH. During the oxidative burst, ProDH becomes functionally uncoupled to P5CDH and apparently works with P5C reductase. The absence of P5CDH does not reduce reactive oxygen species, cell death, or pathogen resistance, indicating this enzyme is not accompanying ProDH in the potentiation of these defense responses. In contrast, p5cdh infected mutant plants display increased reactive oxygen species burst and earlier initiation of hypersensitive response cell death. ProDH may sustain hypersensitive response by participating in the Pro/P5C cycle. Evaluation of ProDH action at different hypersensitive response stages, overview)
Expression: up-regulated (oxidative burst causes a hypersensitive response with induction of proline dehydrogenase (ProDH), the plants do not consume Pro during maximal reactive oxygen species accumulation, and maintain almost basal DELTA1 pyrroline-5-carboxylate levels at all conditions. Mutant plants lacking DELTA1 pyrroline-5-carboxylate dehydrogenase activate ProDH like the wild-type plants. Under cold acclimation, ProDH induction is accompanied by Pro increase. ProDH activation occuring after stress release does not always be accompanied by P5CDH and can have minor effects on the Pro content)
Localisation: mitochondrial inner membrane
Source tissue: leaf
Variants: mutant plants lacking DELTA1 pyrroline-5-carboxylate dehydrogenase activate ProDH during hypersensitive response like the wild-type plants. They achieve maximum oxidative burst and cell death levels producing normal hypersensitive response lesions, but evidence premature defense activation
Cloning: semi-quantitative, and quantitative RT-PCR enzyme expression analysis
Names used: Pro dehydrogenase; PRODH

Mohammadi, H.S.; Omidinia, E. Process integration for the recovery and purification of recombinant Pseudomonas fluorescens proline dehydrogenase using aqueous two-phase systems (2013), J. Chromatogr. B, 929, 11-17 .
Organisms: Pseudomonas fluorescens
Substrates and products: L-proline + oxidized phenazine methosulfate -> (S)-1-pyrroline-5-carboxylate + reduced phenazine methosulfate
Cofactors: FAD (dependent on)
Specific activity: 600 µmol/min/mg (purified recombinant enzyme in an optimized aqueous two-phase system containing 14% w/w PEG-1000 and 12% w/w Na2CO3, pH 8.0, 37°C)
Function: ProDH is a negatively charged protein
pH optimum: 8.5 (assay at)
Temperature optimum: 37 °C (assay at)
pI: 6.97 (isoelectric focussing)
Cloning: recombinant expression of the enzyme in Escherichia coli strain BL21 (DE3) plysS inclusion bodies
Purification: recombinant enzyme via refolding, reconstitution and two-phase partitioning in an optimized aqueous two-phase system, containing 14% w/w PEG-1000 and 12% w/w Na2CO3 at pH 8.0, from Escherichia coli strain BL21 (DE3) plysS inclusion bodies in one step, method optimization and evaluation, overview
Renaturation: recombinant enzyme via refolding, reconstitution and two-phase partitioning in an optimized aqueous two-phase system, containing 14% w/w PEG-1000 and 12% w/w Na2CO3 at pH 8.0, from Escherichia coli strain BL21 (DE3) plysS inclusion bodies in one step
Names used: PRODH

Huijbers, M.; van Berkel, W. A more polar N-terminal helix releases MBP-tagged Thermus thermophilus proline dehydrogenase from tetramer-polymer self-association (2016), J. Mol. Catal. B, 134, 340-346 .
Organisms: Thermus thermophilus
Protein: TT_C1214 (Q72IB8)
Natural substrates and products: L-proline + acceptor -> (S)-1-pyrroline-5-carboxylate + reduced acceptor
Substrates and products: L-proline + 2,6-dichlorophenolindophenol -> (S)-1-pyrroline-5-carboxylate + reduced 2,6-dichlorophenolindophenol (artificial electron acceptor)
Cofactors: FAD
Inhibitors (-): L-proline (substrate inhibition)
Ki: 171 mM for L-proline (pH 7.4, 45°C, recombinant mutant F10E/L12E, Haldane kinetics); 206 mM for L-proline (pH 7.4, 25°C, recombinant mutant F10E/L12E, Haldane kinetics); 306 mM for L-proline (pH 7.4, 45°C, recombinant wild-type enzyme, Haldane kinetics); 825 mM for L-proline (pH 7.4, 25°C, recombinant wild-type enzyme, Haldane kinetics)
KM: Michaelis-Menten and Haldane kinetics; 6.5 mM for L-proline (pH 7.4, 45°C, recombinant wild-type enzyme, Haldane kinetics); 11.5 mM for L-proline (pH 7.4, 25°C, recombinant wild-type enzyme, Michaelis-Menten kinetics); 16.5 mM for L-proline (pH 7.4, 25°C, recombinant wild-type enzyme, Haldane kinetics); 33.8 mM for L-proline (pH 7.4, 45°C, recombinant mutant F10E/L12E, Haldane kinetics); 67.6 mM for L-proline (pH 7.4, 25°C, recombinant mutant F10E/L12E, Michaelis-Menten kinetics); 175.1 mM for L-proline (pH 7.4, 25°C, recombinant mutant F10E/L12E, Haldane kinetics)
kcat: 3.7 s-1 for L-proline (pH 7.4, 25°C, recombinant wild-type enzyme, Michaelis-Menten kinetics); 4.4 s-1 for L-proline (pH 7.4, 25°C, recombinant wild-type enzyme, Haldane kinetics); 9.8 s-1 for L-proline (pH 7.4, 25°C, recombinant mutant F10E/L12E, Michaelis-Menten kinetics); 19.4 s-1 for L-proline (pH 7.4, 45°C, recombinant wild-type enzyme, Haldane kinetics); 20 s-1 for L-proline (pH 7.4, 25°C, recombinant mutant F10E/L12E, Haldane kinetics); 42.1 s-1 for L-proline (pH 7.4, 45°C, recombinant mutant F10E/L12E, Haldane kinetics)
kcat/KM: 0.114 mM-1 s-1 for L-proline (pH 7.4, 25°C, recombinant mutant F10E/L12E, Haldane kinetics); 0.146 mM-1 s-1 for L-proline (pH 7.4, 25°C, recombinant mutant F10E/L12E, Michaelis-Menten kinetics); 0.269 mM-1 s-1 for L-proline (pH 7.4, 25°C, recombinant wild-type enzyme, Haldane kinetics); 0.325 mM-1 s-1 for L-proline (pH 7.4, 25°C, recombinant wild-type enzyme, Michaelis-Menten kinetics); 1.247 mM-1 s-1 for L-proline (pH 7.4, 45°C, recombinant mutant F10E/L12E, Haldane kinetics); 2.979 mM-1 s-1 for L-proline (pH 7.4, 45°C, recombinant wild-type enzyme, Haldane kinetics)
Variants: F10E/L12E (two point mutations in helix alphaA. This helix contains several hydrophobic residues. The recombinant MBP-tagged mutant variant exclusively forms tetramers and exhibits excellent catalytic features over a wide range of temperatures)
Subunits: MBP-TtProDH and MBP-clipped TtProDH are prone to aggregation through non-native self-association. The hydrophobic N-terminal helix of TtProDH is responsible for the self-association process; tetramer (mutant F10E/L12E, mass spectrometry and gel filtration)
pH optimum: 7.4 (assay at)
Temperature optimum: 45 °C (assay at, both for recombinant MBP-tagged wild-type and mutant enzyme, kcat increases when the temperature is raised from 25°C to 45°C, the temperature is not increased further due to the instability of the MBP-tag)
Temperature range: 25-45 °C (remarkable 10fold increase in catalytic efficiency from 25°C to 45°C)
Crystal structure: analysis of the three-dimensional model of TtProDH crystal structure, PDB ID 2G37
Cloning: recombinant overexpression of wild-type and mutant MBP-fusion enzyme in Escherichia coli TOP 10 cells, MBP-TtProDH and MBP-clipped TtProDH are proneto aggregation through non-native self-association
Names used: PRODH; TtProDH